TRM112 (SGD:S000005329)
Organism: Saccharomyces cerevisiae S288C
Type: Gene Ontology causal activity model

Annotated activities:
- TRM112 acts in maturation of SSU-rRNA [PMID 22956767]
- TRM112 acts in ribosomal large subunit biogenesis [PMID 22956767]
- TRM112 acts in tRNA methylation [PMID 15899842]
- TRM112 acts in maturation of LSU-rRNA [PMID 22956767]
- TRM112 acts in ribosomal small subunit biogenesis [PMID 22956767]
- TRM112 acts in rRNA (guanine-N7)-methylation [PMID 22493060]
- TRM112 has zinc ion binding [PMID 30358795]
Other statements:
- TRM112 (contributes to protein methyltransferase activity) [PMID 17008308]
- TRM112 (contributes to rRNA (guanine) methyltransferase activity) [PMID 22493060]
- TRM112 (contributes to tRNA (guanine(10)-N2)-methyltransferase activity) [PMID 15899842]
- TRM112 (located in cytoplasm) [PMID 22842922]
- TRM112 (located in nucleolus) [PMID 14690591]
- TRM112 (located in nucleus) [PMID 14562095]
- TRM112 (part of eRF1 methyltransferase complex) [PMID 17008308]
- TRM112 (part of tRNA (m2G10) methyltransferase complex) [PMID 15899842]
- tRNA (guanine(10)-N2)-methyltransferase activity